Lipoate metabolism in Acetobacter tropicalis
Subsystem of Ankrah2021 - Genome scale metabolic model of Drosophila gut microbe Acetobacter tropicalis (BioModels MODEL2002040004), a genome-scale metabolic model of Acetobacter tropicalis. It holds 2 reactions and 2 genes.

- H+ + Octanoyl-ACP (n-C8:0ACP) => acyl carrier protein + octanoate (protein bound) in the cytoplasm. Lipoyl(octanoyl) transferase, encoded by AtDm6_2915.
- [4Fe-4S] iron-sulfur cluster + 2 S-Adenosyl-L-methionine + H+ + Nicotinamide adenine dinucleotide + octanoate (protein bound) => [2Fe-2S] iron-sulfur cluster + 2 5'-Deoxyadenosine + 2 Fe2+ + lipoate (protein bound) + 2 L-Methionine + Nicotinamide adenine dinucleotide - reduced in the cytoplasm. Lipoate synthase (EC 2.8.1.8), encoded by AtDm6_3023.